# L-363,377
Type: peptide

Targets:
1. SST2 receptor [Sstr2] (agonist, full agonist; pIC50 9.4; mouse; PMID 8769370)
2. SST2 receptor [SSTR2] (agonist, full agonist; pKi 9.3; human; PMID 9784130, 9724791)